UFD2 (ubiquitin-ubiquitin ligase UFD2)
Saccharomyces cerevisiae, UbiBrowser, known E3 ligase substrates

E3 family: UBOX

Substrates (1):
- SPT23 (Spt23p): PMID 22199232
